# mxaA protein
KEGG ortholog K16256
Symbol: mxaA

Pathways:
  Methane metabolism (map00680)
  Metabolic pathways (map01100)
  Microbial metabolism in diverse environments (map01120)

References:
  Amaratunga K et al. The methanol oxidation genes mxaFJGIR (S) ACKLD in Methylobacterium extorquens. FEMS Microbiol Lett 146:31-8 (1997) PMID:8997703
  Luesken FA et al. Effect of oxygen on the anaerobic methanotroph 'Candidatus Methylomirabilis oxyfera': kinetic and transcriptional analysis. Environ Microbiol 14:1024-34 (2012) doi:10.1111/j.1462-2920.2011.02682.x
  Kalyuzhnaya MG et al. Characterization of a novel methanol dehydrogenase in representatives of Burkholderiales: implications for environmental detection of methylotrophy and evidence for convergent evolution. J Bacteriol 190:3817-23 (2008) doi:10.1128/JB.00180-08
